A biochemical reaction

[Equation]
Guanylurea + H2O <=> Guanidine + Ammonia + CO2

[Pathways]
* Atrazine degradation (map00791)
* Microbial metabolism in diverse environments (map01120)

The reaction described above: guanylurea amidohydrolase
KEGG reaction R13625

[Enzymes]
* guanylurea hydrolase (EC 3.5.1.139)

[Orthologs]
* guanylurea hydrolase (guuH, K28690)

[Comment]
* two-step reaction (see R13627+R07316)
